A biochemical reaction

Equation
ATP + 3-Phospho-D-glycerate <=> ADP + 3-Phospho-D-glyceroyl phosphate

Compounds
- ATP (C00002, C10H16N5O13P3)
- ADP (C00008, C10H15N5O10P2)
- 3-Phospho-D-glycerate (C00197, C3H7O7P)
- 3-Phospho-D-glyceroyl phosphate (C00236, C3H8O10P2)

Substrate-product pairs
- ATP / ADP (RC00002)
- 3-Phospho-D-glycerate / 3-Phospho-D-glyceroyl phosphate (RC00043)

Pathways
- Glycolysis / Gluconeogenesis (map00010)
- Carbon fixation by Calvin cycle (map00710)
- Metabolic pathways (map01100)
- Biosynthesis of secondary metabolites (map01110)
- Microbial metabolism in diverse environments (map01120)
- Carbon metabolism (map01200)
- Biosynthesis of amino acids (map01230)

Modules
- Glycolysis (Embden-Meyerhof pathway), glucose => pyruvate (M00001)
- Glycolysis, core module involving three-carbon compounds (M00002)
- Gluconeogenesis, oxaloacetate => fructose-6P (M00003)
- Reductive pentose phosphate cycle (Calvin cycle) (M00165)
- Semi-phosphorylative Entner-Doudoroff pathway, gluconate => glycerate-3P (M00308)
- Galactonate degradation, De Ley-Doudoroff pathway, galactonate => glycerate-3P (M00552)

Name of this reaction: ATP:3-phospho-D-glycerate 1-phosphotransferase
KEGG reaction R01512

Enzymes
- phosphoglycerate kinase (EC 2.7.2.3)

Orthologs
- phosphoglycerate kinase (PGK, pgk, K00927): human PGK1, PGK2; budding yeast PGK1; Arabidopsis AT1G56190, PGK, PGK1; E. coli pgk

Cross-references
- RHEA: 14804
